Curated chemical-gene interactions, Comparative Toxicogenomics Database (part 2 of 6)
Organism: Homo sapiens

- [Arsenic Trioxide co-treated with the compound] results in increased expression of BRCA2 mRNA (PMID 25913414)
- the compound promotes the reaction [CEBPB protein alternative form binds to CALR promoter] (PMID 30482226)
- the compound results in increased expression of and affects the localization of CALR protein (PMID 30482226)
- CEBPB protein alternative form promotes the reaction [the compound results in increased expression of and affects the localization of CALR protein] (PMID 30482226)
- CEBPB protein alternative form promotes the reaction [the compound results in increased expression of CALR mRNA] (PMID 30482226)
- CEBPB protein alternative form promotes the reaction [[Chloroquine co-treated with the compound] results in increased expression of and affects the localization of CALR protein] (PMID 30482226)
- CEBPB protein alternative form promotes the reaction [[Chloroquine co-treated with the compound] results in increased expression of CALR mRNA] (PMID 30482226)
- [CEBPB protein alternative form results in increased susceptibility to Doxorubicin] promotes the reaction [[the compound co-treated with Chloroquine] results in increased expression of and affects the localization of CALR protein] (PMID 30482226)
- [CEBPB protein alternative form results in increased susceptibility to Doxorubicin] promotes the reaction [[the compound co-treated with Chloroquine] results in increased expression of CALR mRNA] (PMID 30482226)
- [CEBPB protein alternative form results in increased susceptibility to Doxorubicin] promotes the reaction [the compound results in increased expression of and affects the localization of CALR protein] (PMID 30482226)
- [CEBPB protein alternative form results in increased susceptibility to Doxorubicin] promotes the reaction [the compound results in increased expression of CALR mRNA] (PMID 30482226)
- [Chloroquine co-treated with the compound] promotes the reaction [CEBPB protein alternative form binds to CALR promoter] (PMID 30482226)
- [Chloroquine co-treated with the compound] results in increased expression of and affects the localization of CALR protein (PMID 30482226)
- [Chloroquine co-treated with the compound] results in increased expression of CALR mRNA (PMID 30482226)
- DDIT3 protein affects the reaction [the compound affects the localization of CALR protein] (PMID 30482226)
- DDIT3 protein affects the reaction [[Chloroquine co-treated with the compound] affects the localization of CALR protein] (PMID 30482226)
- Doxorubicin promotes the reaction [the compound affects the localization of CALR protein] (PMID 30482226)
- Doxorubicin promotes the reaction [[Chloroquine co-treated with the compound] affects the localization of CALR protein] (PMID 30482226)
- [Arsenic Trioxide co-treated with the compound] results in increased expression of CARD9 mRNA (PMID 20471514)
- benzoylcarbonyl-valyl-aspartyl-valyl-alanyl-aspartyl-fluoromethyl ketone inhibits the reaction [the compound results in increased cleavage of and results in increased activity of CASP2 protein] (PMID 18723477)
- the compound promotes the reaction [Brefeldin A results in increased cleavage of and results in increased activity of CASP2 protein] (PMID 18723477)
- the compound results in increased cleavage of and results in increased activity of CASP2 protein (PMID 16446371, 18723477)
- Brefeldin A promotes the reaction [the compound results in increased cleavage of and results in increased activity of CASP2 protein] (PMID 18723477)
- CASP2 protein affects the reaction [the compound results in increased cleavage of and results in increased activity of CASP9 protein] (PMID 18723477)
- CASP2 results in increased susceptibility to the compound (PMID 18723477)
- 1,2-Dihydroxybenzene-3,5-Disulfonic Acid Disodium Salt affects the reaction [the compound results in increased cleavage of CASP3 protein] (PMID 15509775)
- 1,3-dihydroxy-4,4,5,5-tetramethyl-2-(4-carboxyphenyl)tetrahydroimidazole inhibits the reaction [the compound results in increased cleavage of CASP3 protein] (PMID 30482226)
- 1,3-dihydroxy-4,4,5,5-tetramethyl-2-(4-carboxyphenyl)tetrahydroimidazole inhibits the reaction [[Chloroquine co-treated with the compound] results in increased cleavage of CASP3 protein] (PMID 30482226)
- 1-(4-(4-propionylpiperazin-1-yl)-3-(trifluoromethyl)phenyl)-9-(quinolin-3-yl)benzo(h)(1,6)naphthyridin-2(1H)-one inhibits the reaction [[the compound co-treated with Chloroquine] results in increased cleavage of CASP3 protein] (PMID 30482226)
- [Arsenic Trioxide co-treated with the compound] results in increased activity of CASP3 protein (PMID 20471514)
- [Arsenic Trioxide co-treated with the compound] results in increased cleavage of CASP3 protein (PMID 17495969)
- benzyloxycarbonyl-valyl-alanyl-aspartic acid analog inhibits the reaction [[gambogic acid co-treated with the compound] results in increased activity of CASP3 protein] (PMID 24291039)
- Betulinic Acid inhibits the reaction [the compound results in increased cleavage of CASP3 protein] (PMID 30482226)
- Betulinic Acid inhibits the reaction [[Chloroquine co-treated with the compound] results in increased cleavage of CASP3 protein] (PMID 30482226)
- Boc-D-FMK inhibits the reaction [[the compound co-treated with Sorafenib] results in increased cleavage of CASP3 protein] (PMID 16985072)
- [the compound co-treated with 1-(2-cyano-3,12-dioxooleana-1,9-dien-28-oyl) imidazole] results in increased activity of CASP3 protein (PMID 15070698)
- [the compound co-treated with abexinostat] results in increased activity of CASP3 protein (PMID 19417023)
- [the compound co-treated with Arsenic Trioxide] affects the expression of CASP3 protein (PMID 18718063)
- [the compound co-treated with Arsenic Trioxide] results in increased activity of CASP3 protein (PMID 21518486)
- [the compound co-treated with Arsenic Trioxide] results in increased expression of CASP3 protein (PMID 24377552)
- [the compound co-treated with Butyrates] results in increased cleavage of and results in increased activity of CASP3 protein (PMID 12893773)
- [the compound co-treated with Chloroquine] results in increased cleavage of CASP3 protein (PMID 30482226)
- [the compound co-treated with Doxorubicin] results in increased cleavage of CASP3 protein (PMID 33775688)
- [the compound co-treated with N,N-dimethylsphingosine] results in increased cleavage of and results in increased activity of CASP3 protein (PMID 21195056)
- [the compound co-treated with oblimersen co-treated with Cyclophosphamide] results in increased activity of CASP3 protein (PMID 16675587)
- [the compound co-treated with Sorafenib] results in increased cleavage of CASP3 protein (PMID 16985072)
- [the compound co-treated with TNFSF10 protein] results in increased cleavage of CASP3 protein (PMID 17510429, 19261616)
- [the compound co-treated with trichostatin A] results in increased cleavage of and results in increased activity of CASP3 protein (PMID 16904634)
- [the compound co-treated with Vorinostat] results in increased activity of CASP3 protein (PMID 18005386, 18641367)
- [the compound co-treated with Vorinostat] results in increased cleavage of and results in increased activity of CASP3 protein (PMID 12893773)
- the compound promotes the reaction [belinostat results in increased cleavage of CASP3 protein] (PMID 18223231)
- the compound promotes the reaction [Butyrates results in increased activity of CASP3 protein] (PMID 15173093)
- the compound promotes the reaction [capillarisin results in increased cleavage of CASP3 protein] (PMID 24333736)
- the compound promotes the reaction [gallium nitrate results in increased activity of CASP3 protein] (PMID 17121930)
- the compound promotes the reaction [NSC606985 results in increased activity of CASP3 protein] (PMID 19662097)
- the compound promotes the reaction [romidepsin results in increased cleavage of CASP3 protein] (PMID 18223231)
- the compound promotes the reaction [Thapsigargin results in increased activity of CASP3 protein] (PMID 16357177)
- the compound promotes the reaction [TNFSF10 protein results in increased activity of CASP3 protein] (PMID 19100720)
- the compound promotes the reaction [Tunicamycin results in increased activity of CASP3 protein] (PMID 16357177)
- the compound promotes the reaction [Vorinostat results in increased activity of CASP3 protein] (PMID 15173093)
- the compound promotes the reaction [ZFAND2A protein affects the cleavage of CASP3 protein] (PMID 31540997)
- the compound results in increased cleavage of and results in increased activity of CASP3 protein (PMID 16024631, 16778179, 17510429)
- [the compound results in increased susceptibility to and results in increased activity of TNFSF10 protein] which results in increased cleavage of CASP3 protein (PMID 17326159)
- [CASP8 protein results in increased activity of CASP3 protein] affects the reaction [the compound results in increased cleavage of MDM2 protein] (PMID 12393500)
- [CASP8 protein results in increased activity of CASP3 protein] affects the reaction [the compound results in increased cleavage of PRKDC protein] (PMID 12393500)
- [CASP8 protein results in increased activity of CASP3 protein] affects the reaction [the compound results in increased phosphorylation of TP53 protein] (PMID 12393500)
- [Cisplatin co-treated with the compound] results in increased activity of CASP3 protein (PMID 16357177)
- DDIT3 protein affects the reaction [the compound results in increased cleavage of CASP3 protein] (PMID 30482226)
- DDIT3 protein affects the reaction [[Chloroquine co-treated with the compound] results in increased cleavage of CASP3 protein] (PMID 30482226)
- [Dexamethasone co-treated with the compound] results in increased activity of CASP3 protein (PMID 23063726)
- Doxorubicin promotes the reaction [the compound results in increased cleavage of CASP3 protein] (PMID 30482226)
- Doxorubicin promotes the reaction [[Chloroquine co-treated with the compound] results in increased cleavage of CASP3 protein] (PMID 30482226)
- [gambogic acid co-treated with the compound] results in increased activity of CASP3 protein (PMID 24291039)
- [lonafarnib co-treated with the compound] results in increased cleavage of CASP3 protein (PMID 16118318)
- MAPK14 mutant form inhibits the reaction [the compound results in increased cleavage of CASP3 protein] (PMID 18790767)
- Nitroprusside promotes the reaction [the compound results in increased cleavage of CASP3 protein] (PMID 30482226)
- Nitroprusside promotes the reaction [[Chloroquine co-treated with the compound] results in increased cleavage of CASP3 protein] (PMID 30482226)
- [nutlin 3 co-treated with the compound] results in increased activity of CASP3 protein (PMID 20850924)
- PMAIP1 protein promotes the reaction [[the compound co-treated with Arsenic Trioxide] results in increased activity of CASP3 protein] (PMID 21518486)
- pyrazolanthrone inhibits the reaction [the compound results in increased activity of CASP3 protein] (PMID 16357177)
- pyrazolanthrone inhibits the reaction [the compound results in increased cleavage of CASP3 protein] (PMID 12393500)
- ricolinostat promotes the reaction [the compound results in increased cleavage of CASP3 protein] (PMID 22262760)
- SCIO-469 promotes the reaction [the compound results in increased cleavage of CASP3 protein] (PMID 16617327)
- STK4 mutant form inhibits the reaction [the compound results in increased activity of CASP3 protein] (PMID 16778179)
- TNFRSF10B mutant form inhibits the reaction [[the compound co-treated with TNFSF10 protein] results in increased cleavage of CASP3 protein] (PMID 17510429)
- TNFRSF10B mutant form inhibits the reaction [the compound results in increased cleavage of CASP3 protein] (PMID 17510429)
- [TNFSF10 protein co-treated with the compound] results in increased activity of CASP3 protein (PMID 15930312)
- TNFSF10 protein promotes the reaction [the compound results in increased activity of CASP3 protein] (PMID 19100720)
- [trichostatin A co-treated with the compound] results in increased cleavage of CASP3 protein (PMID 21345073)
- [Vorinostat co-treated with the compound] results in increased activity of CASP3 protein (PMID 15514602, 21472287)
- [Vorinostat co-treated with the compound] results in increased cleavage of CASP3 protein (PMID 17351739)
- ZFAND2A protein inhibits the reaction [the compound results in increased cleavage of CASP3 protein] (PMID 31540997)
- [the compound co-treated with Vorinostat] results in increased activity of CASP4 protein (PMID 18641367)
- CASP4 protein results in increased susceptibility to the compound (PMID 16357177)
- CASP4 protein results in increased susceptibility to [Cisplatin co-treated with the compound] (PMID 16357177)
- PMAIP1 protein promotes the reaction [[the compound co-treated with Vorinostat] results in increased activity of CASP4 protein] (PMID 18641367)
- pyrazolanthrone inhibits the reaction [the compound results in increased cleavage of CASP4 protein] (PMID 16357177)
- the compound promotes the reaction [TNFSF10 protein results in increased cleavage of CASP6 protein] (PMID 17510429)
- SCIO-469 promotes the reaction [the compound results in increased cleavage of CASP6 protein] (PMID 16617327)
- [the compound co-treated with trichostatin A] results in increased cleavage of and results in increased activity of CASP7 protein (PMID 16904634)
- the compound promotes the reaction [ZFAND2A protein affects the cleavage of CASP7 protein] (PMID 31540997)
- the compound results in increased cleavage of and results in increased activity of CASP7 protein (PMID 16024631)
- SCIO-469 promotes the reaction [the compound results in increased cleavage of CASP7 protein] (PMID 16617327)
- ZFAND2A protein affects the reaction [the compound results in increased cleavage of CASP7 protein] (PMID 31540997)
- [Arsenic Trioxide co-treated with the compound] results in decreased expression of CASP8 mRNA (PMID 20471514)
- [the compound co-treated with 1-(2-cyano-3,12-dioxooleana-1,9-dien-28-oyl) imidazole] results in increased activity of CASP8 protein (PMID 15070698)
- [the compound co-treated with Arsenic Trioxide] results in increased expression of CASP8 protein (PMID 24377552)
- [the compound co-treated with Butyrates] results in increased cleavage of and results in increased activity of CASP8 protein (PMID 12893773)
- [the compound co-treated with TNFSF10 protein] results in increased activity of CASP8 protein (PMID 19261616, 20442297)
- [the compound co-treated with TNFSF10 protein] results in increased cleavage of CASP8 protein (PMID 17510429, 17620439)
- [the compound co-treated with trichostatin A] results in increased cleavage of and results in increased activity of CASP8 protein (PMID 16904634)
- [the compound co-treated with Vorinostat] results in increased activity of CASP8 protein (PMID 18005386, 18641367)
- [the compound co-treated with Vorinostat] results in increased cleavage of and results in increased activity of CASP8 protein (PMID 12893773)
- the compound promotes the reaction [abexinostat results in increased cleavage of CASP8 protein] (PMID 19417023)
- the compound promotes the reaction [Arsenic Trioxide results in increased activity of CASP8 protein] (PMID 20471514)
- the compound promotes the reaction [Butyrates results in increased activity of CASP8 protein] (PMID 15173093)
- the compound promotes the reaction [TNFSF10 protein results in increased activity of CASP8 protein] (PMID 19100720)
- the compound promotes the reaction [TNFSF10 protein results in increased cleavage of CASP8 protein] (PMID 12902978)
- the compound promotes the reaction [Vorinostat results in increased activity of CASP8 protein] (PMID 15173093)
- the compound promotes the reaction [ZFAND2A protein affects the cleavage of CASP8 protein] (PMID 31540997)
- the compound results in increased cleavage of and results in increased activity of CASP8 protein (PMID 16024631, 17510429, 17898787)
- [the compound results in increased susceptibility to and results in increased activity of TNFSF10 protein] which results in increased cleavage of CASP8 protein (PMID 17326159)
- CDKN1A protein affects the reaction [[TNFSF10 protein co-treated with the compound] results in increased cleavage of CASP8 protein] (PMID 15930312)
- [gambogic acid co-treated with the compound] results in increased activity of CASP8 protein (PMID 24291039)
- [IFNA2 protein co-treated with the compound] results in increased activity of CASP8 protein (PMID 17172406)
- [lonafarnib co-treated with the compound] results in increased cleavage of CASP8 protein (PMID 16118318)
- ricolinostat promotes the reaction [the compound results in increased cleavage of CASP8 protein] (PMID 22262760)
- SCIO-469 promotes the reaction [the compound results in increased cleavage of CASP8 protein] (PMID 16617327)
- TNFRSF10B mutant form inhibits the reaction [[the compound co-treated with TNFSF10 protein] results in increased cleavage of CASP8 protein] (PMID 17510429)
- TNFRSF10B mutant form inhibits the reaction [the compound results in increased cleavage of CASP8 protein] (PMID 17510429)
- [TNFSF10 protein co-treated with the compound] results in increased cleavage of CASP8 protein (PMID 15930312)
- [trichostatin A co-treated with the compound] results in increased cleavage of CASP8 protein (PMID 21345073)
- [Vorinostat co-treated with the compound] results in increased cleavage of CASP8 protein (PMID 17351739)
- ZFAND2A protein affects the reaction [the compound results in increased cleavage of CASP8 protein] (PMID 31540997)
- 1,2-Dihydroxybenzene-3,5-Disulfonic Acid Disodium Salt affects the reaction [the compound results in increased cleavage of CASP9 protein] (PMID 15509775)
- benzoylcarbonyl-valyl-aspartyl-valyl-alanyl-aspartyl-fluoromethyl ketone inhibits the reaction [the compound results in increased cleavage of and results in increased activity of CASP9 protein] (PMID 18723477)
- benzyloxycarbonyl-leucyl-glutamyl-histidyl-aspartic acid fluoromethyl ketone inhibits the reaction [the compound results in increased cleavage of and results in increased activity of CASP9 protein] (PMID 18723477)
- benzyloxycarbonyl-valyl-alanyl-aspartic acid analog inhibits the reaction [[gambogic acid co-treated with the compound] results in increased activity of CASP9 protein] (PMID 24291039)
- [the compound co-treated with 1-(2-cyano-3,12-dioxooleana-1,9-dien-28-oyl) imidazole] results in increased activity of CASP9 protein (PMID 15070698)
- [the compound co-treated with Arsenic Trioxide] results in increased activity of CASP9 protein (PMID 21518486)
- [the compound co-treated with Arsenic Trioxide] results in increased expression of CASP9 protein (PMID 24377552)
- [the compound co-treated with Butyrates] results in increased cleavage of and results in increased activity of CASP9 protein (PMID 12893773)
- [the compound co-treated with Sorafenib] results in increased cleavage of CASP9 protein (PMID 16985072)
- [the compound co-treated with TNFSF10 protein] results in increased cleavage of CASP9 protein (PMID 17620439, 19261616)
- [the compound co-treated with trichostatin A] results in increased cleavage of and results in increased activity of CASP9 protein (PMID 16904634)
- [the compound co-treated with Vorinostat] results in increased activity of CASP9 protein (PMID 18005386, 18641367)
- [the compound co-treated with Vorinostat] results in increased cleavage of and results in increased activity of CASP9 protein (PMID 12893773)
- the compound promotes the reaction [abexinostat results in increased cleavage of CASP9 protein] (PMID 19417023)
- the compound promotes the reaction [Arsenic Trioxide results in increased activity of CASP9 protein] (PMID 20471514)
- the compound promotes the reaction [belinostat results in increased cleavage of CASP9 protein] (PMID 18223231)
- the compound promotes the reaction [Butyrates results in increased activity of CASP9 protein] (PMID 15173093)
- the compound promotes the reaction [romidepsin results in increased cleavage of CASP9 protein] (PMID 18223231)
- the compound promotes the reaction [Vorinostat results in increased activity of CASP9 protein] (PMID 15173093)
- the compound promotes the reaction [ZFAND2A protein affects the cleavage of CASP9 protein] (PMID 31540997)
- the compound results in increased cleavage of and results in increased activity of CASP9 protein (PMID 16024631, 17510429, 17898787)
- [the compound results in increased susceptibility to and results in increased activity of TNFSF10 protein] which results in increased cleavage of CASP9 protein (PMID 17326159)
- CASP9 gene SNP results in increased susceptibility to the compound (PMID 20864405)
- CASP9 results in increased susceptibility to the compound (PMID 18723477)
- [gambogic acid co-treated with the compound] results in increased activity of CASP9 protein (PMID 24291039)
- [lonafarnib co-treated with the compound] results in increased cleavage of CASP9 protein (PMID 16118318)
- [nutlin 3 co-treated with the compound] results in increased activity of CASP9 protein (PMID 20850924)
- [ricolinostat co-treated with the compound] results in increased cleavage of CASP9 protein (PMID 22262760)
- SCIO-469 promotes the reaction [the compound results in increased cleavage of CASP9 protein] (PMID 16617327)
- TNFSF10 protein promotes the reaction [the compound results in increased cleavage of CASP9 protein] (PMID 17510429)
- [trichostatin A co-treated with the compound] results in increased cleavage of CASP9 protein (PMID 21345073)
- ZFAND2A protein affects the reaction [the compound results in increased cleavage of CASP9 protein] (PMID 31540997)
- [the compound results in increased expression of NFE2L2 protein] which results in increased expression of CBR3 mRNA (PMID 20806931)
- the compound results in increased ubiquitination of and results in increased expression of CCNB1 protein (PMID 20367638)
- Acetylcysteine inhibits the reaction [[the compound co-treated with Butyrates] results in decreased expression of CCND1 protein] (PMID 15173093)
- Boc-D-FMK inhibits the reaction [[the compound co-treated with Butyrates] results in decreased expression of CCND1 protein] (PMID 15173093)
- Boc-D-FMK inhibits the reaction [[the compound co-treated with Vorinostat] results in decreased expression of CCND1 protein] (PMID 15173093)
- [the compound co-treated with Butyrates] results in decreased expression of CCND1 protein (PMID 12893773, 15173093)
- [[the compound co-treated with Butyrates] results in increased abundance of Reactive Oxygen Species] which results in decreased expression of CCND1 protein (PMID 15173093)
- [the compound co-treated with Vorinostat] results in decreased expression of CCND1 protein (PMID 12893773, 15173093)
- [[the compound co-treated with Vorinostat] results in increased abundance of Reactive Oxygen Species] which results in decreased expression of CCND1 protein (PMID 15173093)
- the compound promotes the reaction [capillarisin results in decreased expression of CCND1 protein] (PMID 24333736)
- [geldanamycin co-treated with the compound] results in decreased expression of CCND1 protein (PMID 15781649)
- the compound inhibits the reaction [Docetaxel results in increased activity of CDK1 protein] (PMID 14749476, 16928825)
- the compound inhibits the reaction [Docetaxel results in increased activity of CDK2 protein] (PMID 14749476)
- [the compound co-treated with Butyrates] results in increased cleavage of CDKN1A protein (PMID 15173093)
- [the compound co-treated with Butyrates] results in increased expression of and results in increased cleavage of CDKN1A protein (PMID 12893773)
- [the compound co-treated with Vorinostat] results in increased cleavage of CDKN1A protein (PMID 15173093)
- [the compound co-treated with Vorinostat] results in increased expression of and results in increased cleavage of CDKN1A protein (PMID 12893773)
- the compound promotes the reaction [abexinostat results in increased expression of CDKN1A protein] (PMID 19417023)
- CDKN1A results in decreased susceptibility to the compound (PMID 16928825)
- CDKN1A results in decreased susceptibility to [the compound co-treated with Docetaxel] (PMID 16928825)
- [TNFSF10 protein co-treated with the compound] results in increased expression of CDKN1A protein (PMID 15930312)
- [trichostatin A co-treated with the compound] results in increased expression of CDKN1A mRNA (PMID 21345073)
- [trichostatin A co-treated with the compound] results in increased expression of CDKN1A protein (PMID 21345073)
- [Vorinostat co-treated with the compound] results in increased expression of CDKN1A protein (PMID 19220424)
- [the compound co-treated with Butyrates] results in increased cleavage of CDKN1B protein (PMID 15173093)
- [the compound co-treated with Vorinostat] results in increased cleavage of CDKN1B protein (PMID 15173093)
- the compound promotes the reaction [Lapatinib results in increased expression of CDKN1B protein] (PMID 20701607)
- Cisplatin promotes the reaction [the compound results in increased expression of CDKN1B protein] (PMID 19636294)
- Lapatinib promotes the reaction [the compound results in increased expression of CDKN1B protein] (PMID 20701607)
- [Vorinostat co-treated with the compound] results in increased expression of CDKN1B protein (PMID 19220424)
- the compound inhibits the reaction [NSC606985 results in decreased expression of CEBPA protein] (PMID 19662097)
- 1,3-dihydroxy-4,4,5,5-tetramethyl-2-(4-carboxyphenyl)tetrahydroimidazole inhibits the reaction [[the compound co-treated with Chloroquine] results in increased expression of CEBPB protein alternative form] (PMID 30482226)
- 1-(4-(4-propionylpiperazin-1-yl)-3-(trifluoromethyl)phenyl)-9-(quinolin-3-yl)benzo(h)(1,6)naphthyridin-2(1H)-one inhibits the reaction [[the compound co-treated with Chloroquine] results in increased expression of CEBPB protein alternative form] (PMID 30482226)
- Betulinic Acid inhibits the reaction [the compound results in increased expression of CEBPB protein alternative form] (PMID 30482226)
- Betulinic Acid inhibits the reaction [[Chloroquine co-treated with the compound] results in increased expression of CEBPB protein alternative form] (PMID 30482226)
- the compound inhibits the reaction [Arsenic Trioxide results in decreased expression of CEBPB mRNA] (PMID 20471514)
- [Chloroquine co-treated with the compound] results in increased expression of CEBPB protein alternative form (PMID 30482226)
- Doxorubicin promotes the reaction [the compound results in increased expression of CEBPB protein alternative form] (PMID 30482226)
- Doxorubicin promotes the reaction [[Chloroquine co-treated with the compound] results in increased expression of CEBPB protein alternative form] (PMID 30482226)
- [the compound co-treated with TNFSF10 protein] results in decreased expression of CFLAR protein (PMID 19100720, 20515944)
- CFLAR protein alternative form results in decreased susceptibility to the compound (PMID 17510429)
- CFLAR results in decreased susceptibility to the compound (PMID 17510429)
- [romidepsin co-treated with the compound] results in decreased expression of CFLAR protein (PMID 18223231)
- TNFSF10 protein promotes the reaction [the compound results in decreased expression of CFLAR protein] (PMID 17659339)
- CPT1C gene SNP results in increased susceptibility to the compound (PMID 20864405)
- 2-Methoxyestradiol inhibits the reaction [CTNNB1 protein results in decreased susceptibility to the compound] (PMID 18485479)
- Arsenic Trioxide inhibits the reaction [CTNNB1 protein results in decreased susceptibility to the compound] (PMID 18485479)
- CTNNB1 protein results in decreased susceptibility to the compound (PMID 18485479)
- TNFSF10 protein inhibits the reaction [the compound results in increased expression of CTNNB1 protein] (PMID 19100720)
- 1,2-Dihydroxybenzene-3,5-Disulfonic Acid Disodium Salt inhibits the reaction [the compound results in increased localization of CTSB protein] (PMID 16446371)
- the compound inhibits the reaction [Vorinostat results in increased expression of CXCL8 mRNA] (PMID 15514602)
- SC 514 inhibits the reaction [the compound results in increased secretion of CXCL8 protein] (PMID 24085292)
- [the compound co-treated with Butyrates] affects the localization of CYCS protein (PMID 12893773)
- [the compound co-treated with Vorinostat] affects the localization of CYCS protein (PMID 12893773)
- CYP1A2 protein affects the metabolism of the compound (PMID 15764713)
- CYP2C19 protein affects the metabolism of the compound (PMID 15764713)
- CYP2C9 protein affects the metabolism of the compound (PMID 15764713)
- CYP2D6 protein affects the metabolism of the compound (PMID 15764713)
- CYP3A4 protein affects the metabolism of the compound (PMID 15764713)
- 1,3-dihydroxy-4,4,5,5-tetramethyl-2-(4-carboxyphenyl)tetrahydroimidazole inhibits the reaction [[Chloroquine co-treated with the compound] results in increased expression of DDIT3 protein] (PMID 30482226)
- 1-(4-(4-propionylpiperazin-1-yl)-3-(trifluoromethyl)phenyl)-9-(quinolin-3-yl)benzo(h)(1,6)naphthyridin-2(1H)-one inhibits the reaction [[the compound co-treated with Chloroquine] results in increased expression of DDIT3 protein] (PMID 30482226)
- 1-(4-(4-propionylpiperazin-1-yl)-3-(trifluoromethyl)phenyl)-9-(quinolin-3-yl)benzo(h)(1,6)naphthyridin-2(1H)-one inhibits the reaction [[Chloroquine co-treated with the compound] results in increased expression of DDIT3 protein] (PMID 30482226)
- Betulinic Acid inhibits the reaction [the compound results in increased expression of DDIT3 protein] (PMID 30482226)

Compound: Bortezomib (MeSH D000069286)
